Phenylboronic acid (cpd14919) in ModelSEED biochemistry

formula C6H7BO2, charge 0, mass 122.0; SMILES OB(O)c1ccccc1; InChIKey HXITXNWTGFUOAU-UHFFFAOYSA-N

Synonyms: Benzeneboronic acid

KEGG C16200

Consumed in:
- O2 + Phenylboronic acid => H2O + Phenol (rxn07511, EC 1.14.-.-)
- O2 + 2 H+ + Phenylboronic acid => Phenol + Boric acid (rxn39851)